Pathway: tricarboxylic acid cycle
Organism: Bacillus cereus (strain AH820)

Class: Carbohydrate metabolism

Sub-pathway: oxaloacetate from (S)-malate (quinone route)
Step 1 of 1: Probable malate:quinone oxidoreductase, gene mqo (BCAH820_2970), UniProt B7JSX2, EC 1.1.5.4
  (S)-malate + a quinone = a quinol + oxaloacetate [RHEA:46012]
  Cofactors: FAD
  Evidence for the pathway: by sequence model
